cysteine synthase (EC 2.5.1.47): catalytic mechanism

O-Acetylserine sulfhydrylase (cystenie synthase, OASS) is a pyridoxal 5′-phosphate (PLP)-dependent enzyme that catalyses the conversion of O-acetylserine and bisulfide to L-cysteine and acetate in bacteria and higher plants. Enteric bacteria have two isozymes of OASS, A and B, produced under aerobic and anaerobic growth conditions, respectively, with different substrate specificity. This entry represents CysK (the A isoenzyme), which can use sulphide instead of thiosulphate, to produce cysteine instead of cysteine thiosulphonate.
Reference protein: Cysteine synthase A, cysK (P0A1E3) of Salmonella typhimurium (strain LT2 / SGSC1412 / ATCC 700720)
Reaction: O-acetyl-L-serine zwitterion (CHEBI:58340) + hydrosulfide (CHEBI:29919) => L-cysteine zwitterion (CHEBI:35235) + acetate (CHEBI:30089)

Catalytic residues:
- Lys42 (Lys41 in PDB 1oas chain A, CATH 3.40.50.1100): covalent catalysis, proton shuttle (general acid/base)
- Ser273 (Ser272 in PDB 1oas chain A, CATH 3.40.50.1100): electrostatic stabiliser

Mechanism proposal 1 (rating 3 of 3): O-Acetylserine sulfhydrylase (OASS)1 catalyses the PLP-dependent replacement of the beta-acetoxy of OAS by inorganic bisulfide to generate l-cysteine. Steady-state kinetic studies indicate that the kinetic mechanism of OASS-A is ping-pong or double displacement. The first half of the reaction results in the conversion of the internal Schiff base and OAS to acetate and an external Schiff base with alpha-aminoacrylate. The second half of the reaction involves the reaction of the alpha-aminoacrylate intermediate with inorganic sulfide to regenerate the internal Schiff base and give the second product, l-cysteine. It has been suggested that the central alpha,beta-elimination proceeds via an anti-E2 mechanism
Step 1. 
References: Characterization of the S272A,D Site-Directed Mutations ofO-Acetylserine Sulfhydrylase: Involvement of the Pyridine Ring in the α,β-Elimination Reaction† (PMID:12515544); Structure, mechanism, and conformational dynamics of O-acetylserine sulfhydrylase from Salmonella typhimurium: comparison of A and B isozymes. (PMID:17583914); Mechanism of the addition half of the O-acetylserine sulfhydrylase-A reaction. (PMID:15807548); Identification of the structural determinants for the stability of substrate and aminoacrylate external Schiff bases in O-acetylserine sulfhydrylase-A. (PMID:20550197); doi:10.3923/ajb.2008.351.358; Role of pyridoxal 5'-phosphate in the structural stabilization of O-acetylserine sulfhydrylase. (PMID:10995767); Three-dimensional structure of O-acetylserine sulfhydrylase from Salmonella typhimurium. (PMID:9761678)
